DNA replication licensing factor MCM5 (gene MCM5, UniProt P33992, HMDBP11819, locus 22q13.1); also called CDC46 homolog, P1-CDC46

Organism: Homo sapiens
EC: 3.6.4.12
Specific function: Acts as component of the MCM2-7 complex (MCM complex) which is the putative replicative helicase essential for 'once per cell cycle' DNA replication initiation and elongation in eukaryotic cells. The active ATPase sites in the MCM2-7 ring are formed through the interaction surfaces of two neighboring subunits such that a critical structure of a conserved arginine finger motif is provided in trans relative to the ATP-binding site of the Walker A box of the adjacent subunit. The six ATPase active sites, however, are likely to contribute differentially to the complex helicase activity (By similarity). Interacts with MCMBP.

Associated metabolites
Adenosine triphosphate; Water; ADP; Phosphate

Pathways
Cell cycle (map04110); DNA replication (map03030)

Gene Ontology
Biological process: S phase of mitotic cell cycle; cell cycle checkpoint; M/G1 transition of mitotic cell cycle; DNA replication initiation; DNA strand elongation involved in DNA replication; G1/S transition of mitotic cell cycle
Cellular component: nucleoplasm; MCM complex
Molecular function: helicase activity; DNA binding; ATP binding